MNXR193152: reaction in the MetaNetX namespace

Reaction: 5alpha-androstan-1,3,17-trione (MNXM1120468) + H2O (WATER) = 1,17-dioxo-2,3-seco-androstan-3-oate (MNXM1132339) + H(+) (MNXM1)
Mass and charge balanced.

The same reaction in each source database:
- MetaCyc RXN-21466: androstan-1,3,17-trione + H2O => 1,17-dioxo-2,3-seco-androstan-3-oate + H+
